(Z)-2-((N-methylformamido)methylene)-5-hydroxybutanolactone (cpd38102) in ModelSEED biochemistry

formula C7H9NO4, charge 0; SMILES CN(C=O)/C=C1/C[C@H](O)OC1=O; InChIKey CKZDQHXHGRMYBG-CWVDAHFDSA-N

ChEBI 141413

Formed in:
- O2 + Gynesine + FMNH2 => FMN + (Z)-2-((N-methylformamido)methylene)-5-hydroxybutanolactone (rxn49117)
- O2 + Gynesine + FADH2 => FAD + (Z)-2-((N-methylformamido)methylene)-5-hydroxybutanolactone (rxn54203)
Consumed in:
- H2O + NAD + (Z)-2-((N-methylformamido)methylene)-5-hydroxybutanolactone => NADH + 3 H+ + (E)-2-((N-methylformamido) methylene)succinate (rxn54181)